Cdx1 (caudal type homeobox 1)
Mus musculus, TRRUST v2

Content: regulatory links found by sentence-based text mining and checked by hand

Repressed targets (1):
- Mafb (MAF bZIP transcription factor B): PMID 21098558

Targets, direction not stated (2):
- Cdx2 (caudal type homeobox 2): PMID 19725873
- Ccl25 (C-C motif chemokine ligand 25): PMID 16517733
